3-(carbamoylamino)-5-(3-fluorophenyl)-N-(3-piperidyl)thiophene-2-carboxamide
organism not stated, Comparative Toxicogenomics Database, MeSH C532363

3-(carbamoylamino)-5-(3-fluorophenyl)-N-(3-piperidyl)thiophene-2-carboxamide results in decreased activity of protein:
- CHEK1 (PMID 21413798)
